Caption: Metabolic pathway of GABA production from the TCA cycle [, ]. TCA, tricarboxylic acid cycle; GDH, glutamate dehydrogenase; GAD, glutamate decarboxylase; GABA, γ-aminobutyric acid; GABA-AT, γ-aminobutyric acid aminotransferase; SSADH, succinic semialdehyde dehydrogenase.
Paper: γ-Aminobutyric acid found in fermented foods and beverages: current trends. Novia R.M. Sahab, et al. Heliyon. 2020 Nov;6(11):e05526. PMC7680766, F1
Pathway figure: Metabolic pathway of GABA production from the TCA cycle [, ]
